Organism: Methanopyrus kandleri (strain AV19 / DSM 6324 / JCM 9639 / NBRC 100938)

Sub-pathway: glycine from L-serine
Step 1 of 1: Serine hydroxymethyltransferase, gene glyA (MK0122), UniProt Q8TZ19, EC 2.1.2.-
  5,10-methylenetetrahydromethanopterin + glycine + H2O = 5,6,7,8-tetrahydromethanopterin + L-serine [RHEA:47104]
  Cofactors: pyridoxal 5'-phosphate
  Location: Cytoplasm
  Evidence for the pathway: by sequence model

Pathway: glycine biosynthesis (amino-acid biosynthesis) in Methanopyrus kandleri (strain AV19 / DSM 6324 / JCM 9639 / NBRC 100938).
